(9Z,12Z,15Z)-octadecatrienoate + H2O = (12Z,15Z)-10-hydroxyoctadecadienoate
Rhea reaction RHEA:76607

Left side:
- (9Z,12Z,15Z)-octadecatrienoate [α-linolenate]: CHEBI:32387; formula C18H29O2, charge -1; SMILES CC/C=C\C/C=C\C/C=C\CCCCCCCC(=O)[O-]
- H2O [water]: CHEBI:15377; formula H2O, charge 0; SMILES O
Right side:
- (12Z,15Z)-10-hydroxyoctadecadienoate: CHEBI:195302; formula C18H31O3, charge -1; SMILES CC/C=C\C/C=C\CC(O)CCCCCCCCC(=O)[O-]
Reaction SMILES (left to right): CC/C=C\C/C=C\C/C=C\CCCCCCCC(=O)[O-].[H]O[H]>>CC/C=C\C/C=C\CC(O)CCCCCCCCC(=O)[O-]
Status: approved, chemically balanced.
General form of 1 reaction(s):
- (9Z,12Z,15Z)-octadecatrienoate + H2O = (10S)-hydroxy-(12Z,15Z)-octadecadienoate (RHEA:75771)

Enzymes curated in Swiss-Prot (2 proteins, 2 organisms):
- Lactobacillus acidophilus (strain ATCC 700396 / NCK56 / N2 / NCFM): LBA0649, Fatty acid double-bond hydratase (Q5FL96; physiological direction left-to-right; experimental; PMID:23519674)
- Streptococcus pyogenes serotype M49 (strain NZ131): sph, Oleate hydratase (B5XK69; physiological direction left-to-right; experimental; PMID:20145247)

Literature: PMID:20145247
